flavin biosynthesis
Source: HumanCyc, through Pathway Commons. Organism: Homo sapiens.
Genes (2): FLAD1, RFK
Small molecules (3): FAD(3-); FMN(3-); riboflavin(1-)
These relations were computed from reaction records, so a cited paper may support only one of the underlying steps.

Binary relations derived from the pathway's reactions:
RFK catalyses a step that precedes the step catalysed by FLAD1 [PMID 3034893, 12623014, 16643857].
riboflavin(1-) is consumed under control of RFK [PMID 12623014].
FMN(3-) is consumed under control of FLAD1 [PMID 3034893, 16643857, 17049878].
riboflavin(1-) is used to produce FMN(3-) [PMID 12623014].
FMN(3-) is used to produce FAD(3-) [PMID 16643857].
FLAD1 controls production of FAD(3-) [PMID 3034893, 16643857].
RFK controls production of FMN(3-) [PMID 12623014].